Curated chemical-gene interactions, Comparative Toxicogenomics Database
Organism: Homo sapiens

The compound results in decreased expression of mRNA:
- ACAT2, ALDH18A1, ANG, ATP5MF, CALU, CDK4, CYC1, DAD1, GLRX, GLT8D1, GLUD1, GSTO1, LDHA, MGST1, PRELID1, PSME3, RPS6KA3, SCFD1, SEC13, SEC23A, SERPINA6, SQLE, SRSF1, STRBP, TFDP1, TM9SF1, TMEM97, UQCRC2 (PMID 11793227)

The compound results in increased expression of mRNA:
- ACIN1, ACSL3, ARL6IP1, EIF1, IGFBP1, MT1B, MT1G, MT1H, OAT, RRS1, SMOX (PMID 11793227)

The compound results in increased secretion of protein:
- CCL2, CXCL8, FLT1, IL1B, IL6 (PMID 27605418)
- TGFB1, TNF (PMID 30625377)

The compound results in increased expression of protein:
- ACTA2, VIM (PMID 27605418)

The compound results in decreased secretion of protein:
- ALB, IL13 (PMID 27605418)

Interactions in context:
- HGF protein results in decreased susceptibility to the compound (PMID 12479984)
- [Palmitic Acid co-treated with the compound] results in increased secretion of IL6 protein (PMID 30625377)
- [Palmitic Acid co-treated with the compound] results in increased secretion of TGFB1 protein (PMID 30625377)
- [Palmitic Acid co-treated with the compound] results in increased secretion of TNF protein (PMID 30625377)

Effects on cell and tissue processes:
- the compound results in increased positive regulation of cell death, in Liver (PMID 27605418)
- the compound results in increased positive regulation of cell death, in Hepatocytes (PMID 31096615)
- the compound results in increased positive regulation of cell death, in Bile Ducts, Epithelial Cells (PMID 31096615)
- the compound results in increased positive regulation of extracellular matrix constituent secretion, in Liver (PMID 27605418)
- the compound results in decreased tissue homeostasis, in Liver (PMID 27605418)

Compound: Thioacetamide (MeSH D013853)
